EC 1.14.14.143: (+)-menthofuran synthase

Other names: (+)-MFS; (+)-pulegone 9-hydroxylase; menthofuran synthase
Class: Oxidoreductases (EC 1.-.-.-) > Acting on paired donors, with incorporation or reduction of molecular oxygen. The oxygen incorporated need not be derived from O2 (EC 1.14.-.-) > With reduced flavin or flavoprotein as one donor, and incorporation of one atom of oxygen (EC 1.14.14.-)
Reaction catalysed:
- (R)-pulegone + reduced [NADPH--hemoprotein reductase] + O2 = (R)-menthofuran + oxidized [NADPH--hemoprotein reductase] + 2 H2O + H(+)
Rhea reactions: (R)-pulegone + reduced [NADPH--hemoprotein reductase] + O2 = (R)-menthofuran + oxidized [NADPH--hemoprotein reductase] + 2 H2O + H(+) (RHEA:25658)
Comments:
- A cytochrome P450 (heme-thiolate) protein.
- The conversion of substrate into product involves the hydroxylation of the syn-methyl (C9), intramolecular cyclization to the hemiketal and dehydration to the furan.
- This is the second cytochrome P450-mediated step of monoterpene metabolism in peppermint, with the other step being catalyzed by EC 1.14.14.99.
- Formerly EC 1.14.13.104.
Cofactors recorded on its proteins: heme (1)
Pathways recorded on its proteins:
- Secondary metabolite biosynthesis; terpenoid biosynthesis (1)

Swiss-Prot proteins (1 in 1 organisms):
- Mentha piperita (Peppermint) (Mentha aquatica x Mentha spicata): Q947B7
